Organism: Mycoplasma genitalium G37
Source: MgenCyc 16.0

This is the pathway formaldehyde assimilation I (serine pathway)

Identifier: PWY_1622
Pathway class: Pathway
